Drug: Codeine phosphate and chlorpheniramine maleate
KEGG drug D12312
Also called: Tuxarin (TN)

[Properties]
  Component: Codeine phosphate, Chlorpheniramine maleate

[Efficacy]
  Antitussive

[Metabolism]
  Enzyme: UGT2B7, UGT2B4; CYP3A4, CYP2D6

[Class]
  Metabolizing enzyme substrate
  DG01644  CYP2D6 substrate
  DG01633  CYP3A/CYP3A4 substrate
  DG02913  CYP3A4 substrate
  DG02924  UGT substrate
  DG03189  UGT2B4 substrate
  DG03190  UGT2B7 substrate

[Classification]
  Anatomical Therapeutic Chemical (ATC) classification > R RESPIRATORY SYSTEM > R05 COUGH AND COLD PREPARATIONS > R05D COUGH SUPPRESSANTS, EXCL. COMBINATIONS WITH EXPECTORANTS > R05DA Opium alkaloids and derivatives > R05DA20 Combinations
  USP drug classification > Respiratory Tract/Pulmonary Agents > Cold-Cough > Chlorpheniramine Maleate/ Codeine Phosphate
  Drug groups > Metabolizing enzyme substrate > DG01644  CYP2D6 substrate
  Drug groups > Metabolizing enzyme substrate > DG01633  CYP3A/CYP3A4 substrate > DG02913  CYP3A4 substrate
  Drug groups > Metabolizing enzyme substrate > DG02924  UGT substrate > DG03189  UGT2B4 substrate
  Drug groups > Metabolizing enzyme substrate > DG02924  UGT substrate > DG03190  UGT2B7 substrate
  Drug metabolizing enzymes and transporters [br08309.html] > Drug metabolizing enzymes

[Comment]
  Dihydrocodeine phosphate is metabolized by UGT2B7, UGT2B4 with some contribution from CYP3A4 and CYP2D6.
  Chlorpheniramine is metabolized by CYP2D6.
  ATC code: R05DA20
  Product: D12312<US>

[Cross-references]
  CAS: 60540-98-9
  PubChem: 497620725
